# Myriocin
KEGG compound C19914
Also called: Thermozymocidin; ISP-1

[Properties]
* Formula: C21H39NO6
* Exact mass: 401.2777
* Mol weight: 401.54

[Classification]
* Lipids > FA  Fatty acyls > FA01 Fatty Acids and Conjugates > FA0106 Oxo fatty acids
* Lipids > SP  Sphingolipids > SP01 Sphingoid bases > SP0108 Sphingoid base analogs

[Cross-references]
* CAS: 35891-70-4
* PubChem: 135626380
* ChEBI: 582124
* LIPIDMAPS: LMFA01060203 LMSP01080020
* KNApSAcK: C00016936
* PDB-CCD: VRP[PDBj]
